Pathway figure: Different Pattern of Cardiovascular Impairment in Methylmalonic Acidaemia Subtypes
Paper: Different Pattern of Cardiovascular Impairment in Methylmalonic Acidaemia Subtypes. Ying Liu, et al. Front Pediatr. 2022;10:810495. PMC8904414, F1
Possible Homo sapiens genes, matched automatically to the figure's text: CBL, CBLB, CBLC
Possible Mus musculus genes, matched automatically to the figure's text: Cbl, Cblb, Cblc

Caption: Metabolic pathway of cobalamin and MMA.
